Caption: The predicted VOC biosynthesis pathway and relative DEGs. The VOCs detected in the present study are depicted in orange frame, while the others are in blue frame. The genes involved in VOC accumulation are shown in purple, while the consumed relative genes are marked in brown. Red, blue, and green backgrounds of the mung bean seeds patterns separately represent the VOC variation during the seed development in each mung bean variety
Paper: Integrated Metabolomic and Transcriptomic Analysis of Volatile Organic Compound Biosynthesis During Mung Bean (Vigna radiata) Seed Development. Nan Xiang, et al. Foods. 2025 Jul;14(13). PMC12248855, F4
Pathway figure: Predicted VOC biosynthesis pathway and relative DEGs
